Pathway figure: Metabolic map of virus-encoded carbon metabolism host genes from 10 viromes in dark Pacific Ocean waters
Paper: Metabolic reprogramming by viruses in the sunlit and dark ocean. Bonnie L Hurwitz, et al. Genome Biol. 2013;14(11):R123-R123. PMC4053976, F5
Text mining of the figure suggests these Homo sapiens genes: MAN2C1, NF2, TKT, SDHB

Caption: Metabolic map of virus-encoded carbon metabolism host genes from 10 viromes in dark Pacific Ocean waters. Blue lines represent genes encoded in the aphotic zone. The width of the lines corresponds to the normalized read abundance as shown in the legend and arrows correspond to the proposed flow through these pathways during viral infection. Enzymes are listed in blue and compounds in black. (A) Virus-encoded host genes in glycolysis, fatty acid metabolism, the pentose phosphate pathway, and the Entner-Doudoroff pathway towards dNTP biosynthesis. (B) Virus-encoded host genes in glycolysis, fatty acid metabolism, the tricarboxylic acid (TCA) cycle, the electron transport chain, and components of the 3-hydroxypropionate Bicycle towards energy production. For map generation, see iPath [].
